Reaction: (glutathion-S-yl)-4-methoxy-3-indolylmethylisothiocyanate (MNXM10212) + 2 H2O (WATER) = 2-Thioxothiazolidine-4-carboxylic acid (MNXM12852) + 4-methoxy-3-indolylmethylamine (MNXM14770) + glycine (MNXM29) + L-glutamate (MNXM741173)
Mass and charge balanced.

The same reaction in each source database:
- MetaCyc: (glutathion-S-yl)-4-methoxy-3-indolylmethylisothiocyanate + 2 H2O => 4-methoxy-3-indolylmethylamine + raphanusamate + L-glutamate + glycine
- ModelSEED: 2 H2O + 4-methoxy-3-indolylmethylisothiocyanate-glutathione = L-Glutamate + Glycine + 2-thioxo1,3-thiazolidine-4-carboxylate + 4-methoxy-3-indolylmethylamine

Names: RXNQT-4362.c

Source identifiers: MetaCyc RXNQT-4362, ModelSEED rxn27086
MetaNetX MNXR123870
